salutaridinol:NADP+ 7-oxidoreductase
KEGG reaction R04697

Equation:
Salutaridinol + NADP+ <=> Salutaridine + NADPH + H+

Compounds:
  NADPH (C00005, C21H30N7O17P3)
  NADP+ (C00006, C21H29N7O17P3)
  H+ (C00080, H)
  Salutaridine (C05179, C19H21NO4)
  Salutaridinol (C05220, C19H23NO4)

Substrate-product pairs:
  NADPH / NADP+ (RC00001)
  Salutaridine / Salutaridinol (RC01202)

Pathways:
  Isoquinoline alkaloid biosynthesis (map00950)
  Metabolic pathways (map01100)
  Biosynthesis of secondary metabolites (map01110)

Modules:
  Morphine biosynthesis, (S)-reticuline => morphine (M00944)

Enzymes:
  salutaridine reductase (NADPH) (EC 1.1.1.248)

Orthologs:
  salutaridine reductase (NADPH) (SALR, K13392)

Cross-references:
  RHEA: 10111
